Gadoteridol Drug Metabolism (SMP0130563, PW132231)

Organism: Homo sapiens
Category: Metabolite Pathway / Metabolic

Summary:
Gadoteridol is a drug that is not metabolized by the human body as determined by current research and biotransformer analysis. Gadoteridol passes through the liver and is then excreted from the body mainly through the kidney.

Proteins:
Solute carrier organic anion transporter family member 1B1 (SLCO1B1, Q9Y6L6)

Compounds and other labels in the diagram:
Gadoteridol; Liver

References:
PMID 29126136, PMID 10358072, PMID 10601278, PMID 10644574